Possible Homo sapiens genes, matched automatically to the figure's text: SAA1, F2R, ZFP91, TAGLN3, SVIL, MYF5, TGFB2, MEF2A, MEF2C, ITGB1BP2, HACD1, LAMA2, DMD, LAMA5, FADS1

Caption: Pathway depicting β-hydroxy-β-methylbutyrate (HMB)-modulated genes identified in the present analysis, which could directly or indirectly affect skeletal muscle cell functions. This pathway was created using Pathway Studio Web Mammalian. Genes are marked with red and blue colour for up- and down-regulation, respectively. F2R, coagulation factor II; SAA1, serum amyloid A1; TAGLN3, transgelin 3; SVIL, supervilin; MEF2a and MEF2c, myocyte enhancer factor 2a and 2c; TGFB2, transforming growth factor, β2; MAPK14, mitogen-activated protein kinase 14; ZFP91, zinc finger protein 91 homolog; MYF5, myogenic factor 5; HACD1, 3-hydroxyacyl-CoA dehydratase 1 (alias PTPLA); LAMA, laminins; MURC, muscle-related coiled-coil protein; DMD, dystrophin; ITGB1BP2, integrin β1 binding protein (melusin) 2; , direct regulation; , expression; , promoter modification; , regulation.
Paper: Characterisation of equine satellite cell transcriptomic profile response to β-hydroxy-β-methylbutyrate (HMB). Katarzyna A. Szcześniak, et al. Br J Nutr. 2016 Oct 28;116(8):1315-1325. PMC5082287, F3
Pathway figure: Pathway depicting Beta-hydroxy-Beta-methylbutyrate (HMB)-modulated genes identified in the present analysis, which could directly or indirectly affect skeletal muscle cell functions
